# SHROOM3
Organism: Homo sapiens
Identifier: Q8TF72
Protein name: Protein Shroom3

Regulation collected from pathway and interaction resources:
PAX6 (Paired box protein Pax-6) activates SHROOM3 [SPIKE; PMID 20081189]
TP73 (Tumor protein p73) regulates transcription of SHROOM3 [HTRIdb; PMID 21245298]
Binding partners, no direction known: SFN [HINT, SPIKE; PMID 29476007, 15778465]

Intercellular roles and location: intracellular, plasma membrane